Iron assimilation using enterobactin

Organism: Homo sapiens
Source: Reactome R-HSA-9638334; GO: iron acquisition from host (GO:0044847)

Enterobactin is the siderophore with the highest affinity for iron. It is the main compound in enterobacteria used for iron assimilation, but also by some other organisms. During infection the host restricts free iron by using host siderophores, but enterobactin is able to steal iron from these complexes because of higher affinity (Miethke & Marahiel 2007, Barber & Elde 2015).
Evidence (PubMed): 17804665, 26431675

Parent pathway: Metal ion assimilation from the host

Steps in order, forming a cycle whose starting point here is arbitrary:

Step 1: Enterobactin binds Fe3+
Equation: Enterobactin + Fe3+ -> FeEnt + 5 H+
Takes place in: extracellular region
Enterobactin binds iron ions (free or complexed with other compounds) with very high affinity (Raymond et al. 2003).
Where:
  FeEnt = ferrienterobactin(3-)
Evidence (PubMed): 25259870, 12655062
Followed by: step 2

Step 2: FepA:TonB:ExbB:ExbD transports ferrienterobactin from the extracellular region to the periplasmic space
Equation: FeEnt [extracellular region] + H+ [periplasmic space] -> FeEnt [periplasmic space] + H+ [cytosol]
Catalyst: FepA:TonB:ExbB:ExbD [cell outer membrane], ferric-enterobactin transmembrane transporter activity (active unit: FepA)
Ferrienterobactin receptor (FepA) imports ferrienterobactin to the periplasm. FepA belongs to the Outer Membrane Receptor (OMR) porin family. Needed energy probably comes from the TonB:ExbB:ExbD receptor energizer residing in the inner membrane, which uses the proton-motive force in an antiport mechanism (Ma et al. 2006).
Where:
  FepA:TonB:ExbB:ExbD = complex of FepA, TonB:ExbB:ExbD
  TonB:ExbB:ExbD = complex of TonB, ExbB, ExbD
Evidence (PubMed): 17056600
Followed by: step 3

Step 3: Ferrienterobactin binds to FepB
Equation: FeEnt + FepB -> FeEnt:FepB
Takes place in: periplasmic space
Iron deficiency triggers expression of ferrienterobactin receptor (FepB) in E. coli. FepB locates to the periplasma and binds to ferrienterobactin (Sprencel et al. 2000).
Where:
  FeEnt:FepB = complex of FeEnt, FepB
Evidence (PubMed): 10986237
Followed by: step 4

Step 4: FepC:FepD:FepG transports ferrienterobactin from the periplasmic space to the cytosol
Equation: FeEnt:FepB [periplasmic space] + ATP [cytosol] -> ADP [cytosol] + Pi [cytosol] + FeEnt [cytosol] + FepB [periplasmic space]
Catalyst: FepDGC [plasma membrane], ferric-enterobactin transmembrane transporter activity
The ferrienterobactin transporter complex composed of ferric enterobactin transport ATP-binding protein (FepC), and the permease proteins FepD and FepG of E.coli, catalyzes the import of ferrienterobactin through the plasma membrane using ATP hydrolysis (Chenault & Earhart 1991, Chenault & Earhart 1992, Shea & McIntosh 1991). In the homologous Fe3+-citrate transport system the loaded binding protein FecB complexed with chelated iron attaches to FecCD proteins in the cytoplasmic membrane, and the FecE ATPase performs the transport (Braun & Herrmann 2007).
Where:
  FepDGC = complex of FepD, FepC, FepG
Evidence (PubMed): 17660286, 1787794, 1479347, 1838574
Followed by: step 8, step 5

Step 5: YqjH reduces FeEnt
Equation: NADPH + 2 FeEnt -> 2 Enterobactin + 2 Fe2+ + H+ + NADP+
Takes place in: cytosol
Catalyst: yqjH, ferric-chelate reductase (NADPH) activity (EC 1.16.1.9)
Inhibitors (-): yqjI
NADPH-dependent ferric-chelate reductase YqjH reduces Fe(3+) complexed with enterobactin (ferrienterobactin, FeEnt), releasing Fe(2+) and thus making iron ions available to the bacterium. Expression of YqjH is inhibited by the transcriptional regulator YqjI (Wang et al., 2010; Miethke et al., 2011).
Evidence (PubMed): 22098718, 21097627
Followed by: step 6

Step 6: EntS transports enterobactin from cytosol to periplasmic space
Equation: Enterobactin [cytosol] + H+ [periplasmic space] -> H+ [cytosol] + Enterobactin [periplasmic space]
Catalyst: EntS [plasma membrane], enterobactin transmembrane transporter activity
Enterobactin exporter (EntS) is a transporter of the major facilitator family, probably acting as a proton antiporter. A deletion mutant accumulates enterobactin in the cytosol (Furrer et al. 2002).
Evidence (PubMed): 12068807, 25259870
Followed by: step 7

Step 7: Efflux pump complexes transport enterobactin from periplasmic space to extracellular region
Equation: Enterobactin [periplasmic space] -> Enterobactin [extracellular region]
Catalyst: Efflux pump complexes [cell outer membrane], enterobactin transmembrane transporter activity (active unit: TolC trimer)
Various efflux pump complexes export enterobactin from the periplasmic space to the extracellular region. One complex comprises multidrug efflux pump subunit AcrB, probable aminoglycoside efflux pump AcrA and outer membrane protein TolC (Horiyama & Nishino 2014). The other complexes comprise AcrA bound to multidrug efflux pump subunit AcrD together with TolC, and the multidrug resistance proteins MdtA, MdtB and MdtC (Horiyama & Nishino 2014).
Where:
  Efflux pump complexes = any of MdtA:MdtB:MdtC, Tripartite (TolC) efflux pumps
  MdtA:MdtB:MdtC = complex of MdtB, MdtC, MdtA
  Tripartite (TolC) efflux pumps = any of AcrA:AcrB:TolC, AcrA:AcrD:TolC, MacA:MacB:TolC
  AcrA:AcrB:TolC = complex of AcrA, AcrB, TolC trimer
  TolC trimer = complex of 3 TolC
  AcrA:AcrD:TolC = complex of AcrA, AcrD, TolC trimer
  MacA:MacB:TolC = complex of MacA, MacB, TolC trimer
Evidence (PubMed): 25259870
Followed by: step 1

Step 8: Fes hydrolyses ferrienterobactin to DHBS
Equation: 3 H2O + FeEnt + H+ -> 2 DHBS + Fe(III)-DHBS
Takes place in: cytosol
Catalyst: Fes, enterochelin esterase activity
Enterochelin esterase (Fes) hydrolyzes Fe3+-enterobactin, resulting in iron release and the formation of N-2,3-dihydroxybenzoylserine (DHBS) (Langman et al. 1972, Brickman & McIntosh 1992).
Where:
  DHBS = N-(2,3-dihydroxybenzoyl)-L-serinate
  Fe(III)-DHBS = Fe(III)-[N-(2,3-dihydroxybenzoyl)-L-serine]
Evidence (PubMed): 4565531, 1534808

Genes (0): 
Escherichia coli K-12 genes: acrA, acrB, acrD, entS, exbB, exbD, fepA, fepB, fepC, fepD, fepG, fes, macA, macB, mdtA, mdtB, mdtC, tolC, tonB, yqjH, yqjI